PAQR3-SCAP-SREBF2 complex
Homo sapiens, CORUM

PAQR3 interacts with Scap/SREBP and promotes localization of Scap/SREBP in the Golgi, resulting in enhanced SREBP processing and cellular cholesterol level.

Synonyms: PAQR3-SCAP-SREBP2 complex
Functions: Golgi apparatus; cholesterol homeostasis
Cell line: HEK293T cells
Purification: coimmunoprecipitation
Reference: PMID 26311497

Subunits (3):
- SCAP (SREBF chaperone): Sterol regulatory element-binding protein cleavage-activating protein
- PAQR3 (progestin and adipoQ receptor family member 3): Progestin and adipoQ receptor family member 3
- SREBF2 (sterol regulatory element binding transcription factor 2): Sterol regulatory element-binding protein 2
